SEC24C (SEC24 family, member C (S. cerevisiae))
Signalling relations curated in SPIKE. Organism: Homo sapiens.

- Interacts with: SEC23B (IP) [PMID 16189514]; SEC23A (Y2H) [PMID 17145710]